NPPA: pathway-derived functional interactions
Reactome functional interaction network. Organism: Homo sapiens.

- NPPA is acted on by [catalysis] CORIN.
- NPPA is acted on by [expression control] JUN.
- NPPA is functionally linked, without direction, to [same complex, shared input] NPR1.